C9orf78 (chromosome 9 open reading frame 78)
Signalling relations curated in SPIKE. Organism: Homo sapiens.

Interacts with: SUPT5H (Y2H) [PMID 17145710]